L-histidine degradation into L-glutamate in Yersinia pestis (strain Pestoides F)

Class: Amino-acid degradation

Sub-pathway: N-formimidoyl-L-glutamate from L-histidine
Step 2 of 3: Urocanate hydratase, gene hutU (YPDSF_3760), UniProt A4TS44, EC 4.2.1.49
  4-imidazolone-5-propanoate = trans-urocanate + H2O [RHEA:13101]
  Cofactors: NAD(+)
  Location: Cytoplasm
  Evidence for the pathway: by sequence model
Step 3 of 3: Imidazolonepropionase, gene hutI (YPDSF_1151), UniProt A4TJT7, EC 3.5.2.7
  4-imidazolone-5-propanoate + H2O = N-formimidoyl-L-glutamate [RHEA:23660]
  Cofactors: Zn(2+), Fe(3+)
  Location: Cytoplasm
  Evidence for the pathway: by sequence model
